A biochemical reaction

Equation:
Carboxyguanidine + H2O <=> Urea-1-carboxylate + Ammonia

Pathways:
- Atrazine degradation (map00791)
- Microbial metabolism in diverse environments (map01120)

This reaction is carboxyguanidine iminohydrolase.
KEGG reaction R13628

Enzymes:
- carboxyguanidine deiminase (EC 3.5.1.140)

Orthologs:
- carboxyguanidine deiminase (cgdA, K28692)
- carboxyguanidine deiminase (cgdB, K28693)
